Type: protein
Organism: Homo sapiens

Curated causal relations that act on it:
- PRKCA (Protein kinase C alpha type) acts, with unknown effect, on [this protein] by phosphorylation at Ser265 (SKKKKRAsFKRKSSK).
  Evidence (PMID 9716136): Two isoforms of protein kinase C, but not others, regulate the localization of DGK-zeta.  The PSD in MARCKS is phosphorylated by PKC, which suggested that DGK-zeta may also be a substrate for PKC, and that this couldregulate its intracellular location.

Regulated entity: DGKZ
Identifier: Q13574
Protein name: Diacylglycerol kinase zeta